aldh2.2 (ZFIN:ZDB-GENE-030326-5)
Organism: Danio rerio
Type: Gene Ontology causal activity model

Annotated activities:
- aldh2.2 acts causally upstream of or within regulation of cellular response to drug [mutant phenotype: PMID 22840776]